Secondary metabolite biosynthesis in Penicillium oxalicum (strain 114-2 / CGMCC 5302) (Penicillium decumbens) (part 1 of 2)

Class: Secondary metabolite biosynthesis

Member: Hybrid PKS-NRPs synthetase opdA, gene opdA, UniProt S7Z800, EC 2.3.1.-, 6.3.2.-
  Cofactors: pantetheine 4'-phosphate
  Function: Hybrid PKS-NRPS synthetase; part of the gene cluster that mediates the biosynthesis of oxopyrrolidines, polyketide-amino acid hybrid compounds with feature structures of tetramic acid (PubMed:36005526). The polyketide chain is first assembled by the highly reducing PKS module of opdA using acetyl-CoA as the starter unit and five malonyl-CoA as the extender units (PubMed:36005526). OpdC acts as trans-acting enoyl reductase and reduces the terminal alkenyl to alkane (PubMed:36005526). The 17R in oxopyrrolidine A and 15R, 17S in oxopyrrolidine B are generated by non-stereospecific catalysis of the ketoreductase (KR) domain and enoyl reductases (PubMed:36005526). Then the polyketides with specific configurations are transferred to the NRPS module of opdA and linked to L-tyrosine to form an amide bond (PubMed:36005526). Finally, the oxopyrrolidines are offloaded through a Dieckmann cyclization catalyzed by the terminal D domain to give a tetramic acid moiety (PubMed:36005526).
  Evidence for the pathway: experimental (PMID:36005526)
Member: Cytochrome P450 monooxygenase opdB, gene opdB, UniProt S7ZC70, EC 1.-.-.-
  Cofactors: heme
  Location: Membrane; Single-pass membrane protein
  Function: Cytochrome P450 monooxygenase; part of the gene cluster that mediates the biosynthesis of oxopyrrolidines, polyketide-amino acid hybrid compounds with feature structures of tetramic acid (PubMed:36005526). Does not seem to play a role in oxopyrrolidines A and B biosynthesis (PubMed:36005526). May be involved in further modifications of these oxopyrrolidines (Probable).
  Evidence for the pathway: curator inference (PMID:36005526)
Member: Trans-enoyl reductase opdC, gene opdC, UniProt S8AWP5, EC 1.-.-.-
  Function: Trans-enoyl reductase; part of the gene cluster that mediates the biosynthesis of oxopyrrolidines, polyketide-amino acid hybrid compounds with feature structures of tetramic acid (PubMed:36005526). The polyketide chain is first assembled by the highly reducing PKS module of opdA using acetyl-CoA as the starter unit and five malonyl-CoA as the extender units (PubMed:36005526). OpdC acts as a trans-acting enoyl reductase and reduces the terminal alkenyl to alkane (PubMed:36005526). The 17R in oxopyrrolidine A and 15R, 17S in oxopyrrolidine B are generated by non-stereospecific catalysis of the ketoreductase (KR) domain and enoyl reductases (PubMed:36005526). Then the polyketides with specific configurations are transferred to the NRPS module of opdA and linked to L-tyrosine to form an amide bond (PubMed:36005526). Finally, the oxopyrrolidines are offloaded through a Dieckmann cyclization catalyzed by the terminal D domain to give a tetramic acid moiety (PubMed:36005526).
  Evidence for the pathway: experimental (PMID:36005526)
Member: FAD-dependent monooxygenase opdD, gene opdD, UniProt S8AWN7, EC 1.-.-.-
  Function: FAD-dependent monooxygenase; part of the gene cluster that mediates the biosynthesis of oxopyrrolidines, polyketide-amino acid hybrid compounds with feature structures of tetramic acid (PubMed:36005526). Does not seem to play a role in oxopyrrolidines A and B biosynthesis (PubMed:36005526). May be involved in further modifications of these oxopyrrolidines (Probable).
  Evidence for the pathway: curator inference (PMID:36005526)
Member: Cytochrome P450 monooxygenase opdE, gene opdE, UniProt S7Z6X4, EC 1.-.-.-
  Cofactors: heme
  Location: Membrane; Single-pass membrane protein
  Function: Cytochrome P450 monooxygenase; part of the gene cluster that mediates the biosynthesis of oxopyrrolidines, polyketide-amino acid hybrid compounds with feature structures of tetramic acid (PubMed:36005526). Does not seem to play a role in oxopyrrolidines A and B biosynthesis (PubMed:36005526). May be involved in further modifications of these oxopyrrolidines (Probable).
  Evidence for the pathway: curator inference (PMID:36005526)
Member: Short chain dehydrogenase opdN, gene opdN, UniProt S7ZC75, EC 1.1.1.-
  Function: Short chain dehydrogenase; part of the gene cluster that mediates the biosynthesis of oxopyrrolidines, polyketide-amino acid hybrid compounds with feature structures of tetramic acid (PubMed:36005526). Does not seem to play a role in oxopyrrolidines A and B biosynthesis (PubMed:36005526). May be involved in further modifications of these oxopyrrolidines (Probable).
  Evidence for the pathway: curator inference (PMID:36005526)
Member: Cytochrome P450 monooxygenase poxC, gene poxC, UniProt S8B3I0, EC 1.-.-.-
  Cofactors: heme
  Location: Membrane; Single-pass membrane protein
  Function: Cytochrome P450 monooxygenase; part of the gene cluster that mediates the biosynthesis of oxaleimides, cytotoxic compounds containing an unusual disubstituted succinimide moiety (PubMed:28365998). The first step of the pathway is provided by the HR-PKS poxF that serves in a new mode of collaborative biosynthesis with the PKS-NRPS poxE, by providing the olefin containing amino acid substrate via the synthesis of an ACP-bound dec-4-enoate (PubMed:28365998). The cytochrome P450 monooxygenase poxM-catalyzed oxidation at the alpha-position creates the enzyme-bound 2-hydroxydec-4-enoyl-ACP thioester, which may be prone to spontaneous hydrolysis to yield 2-hydroxydec-4-enoic acid due to increased electrophilicity of the carbonyl (PubMed:28365998). 2-hydroxydec-4-enoic acid can then be further oxidized by poxM to yield the alpha-ketoacid 2-oxodec-4-enoicacid, which is reductively aminated by the aminotransferase poxL to yield (S,E)-2-aminodec-4-enoic acid (PubMed:28365998). The Hybrid PKS-NRPS synthetase poxE then performs condensation between the octaketide product of its PKS modules and the amino group of (S,E)-2-aminodec-4-enoic acid which is activated and incorporated by the adenylation domain (PubMed:28365998). The resulting aminoacyl product can be cyclized by the Diels-Alderase PoxQ and reductively released by the reductive (R) domain of poxE to yield an aldehyde intermediate (Probable) (PubMed:28365998). The released aldehyde is then substrate for a Knoevenagel condensation by the hydrolyase poxO followed by an oxidation at the 5-position of the pyrrolidone ring (PubMed:28365998). The presence of the olefin from the amino acid building block allows for migration of the substituted allyl group to occur (PubMed:28365998). This allylic transposition reaction takes place in a conjugate addition, semipinacol-like fashion to yield a succinimide intermediate (PubMed:28365998). Iterative two-electron oxidations of the C7 methyl of the succinimide intermediate to the carboxylic acid can be catalyzed by one of two remaining cytochrome P450 monooxygenasess poxC or poxD to yield oxaleimide A (PubMed:28365998). Subsequent oxidation yields the maleimide scaffold oxaleimide I (PubMed:28365998). Both oxaleimide A and oxaleimide I can undergo oxidative modifications in the decalin ring to yield the series of products oxaleimides B to H (PubMed:28365998).
  Evidence for the pathway: curator inference (PMID:28365998)
Member: Cytochrome P450 monooxygenase poxD, gene poxD, UniProt S8ASK3, EC 1.-.-.-
  Cofactors: heme
  Location: Membrane; Single-pass membrane protein
  Function: Cytochrome P450 monooxygenase; part of the gene cluster that mediates the biosynthesis of oxaleimides, ccytotoxic compounds containing an unusual disubstituted succinimide moiety (PubMed:28365998). The first step of the pathway is provided by the HR-PKS poxF that serves in a new mode of collaborative biosynthesis with the PKS-NRPS poxE, by providing the olefin containing amino acid substrate via the synthesis of an ACP-bound dec-4-enoate (PubMed:28365998). The cytochrome P450 monooxygenase poxM-catalyzed oxidation at the alpha-position creates the enzyme-bound 2-hydroxydec-4-enoyl-ACP thioester, which may be prone to spontaneous hydrolysis to yield 2-hydroxydec-4-enoic acid due to increased electrophilicity of the carbonyl (PubMed:28365998). 2-hydroxydec-4-enoic acid can then be further oxidized by poxM to yield the alpha-ketoacid 2-oxodec-4-enoicacid, which is reductively aminated by the aminotransferase poxL to yield (S,E)-2-aminodec-4-enoic acid (PubMed:28365998). The Hybrid PKS-NRPS synthetase poxE then performs condensation between the octaketide product of its PKS modules and the amino group of (S,E)-2-aminodec-4-enoic acid which is activated and incorporated by the adenylation domain (PubMed:28365998). The resulting aminoacyl product can be cyclized by the Diels-Alderase PoxQ and reductively released by the reductive (R) domain of poxE to yield an aldehyde intermediate (Probable) (PubMed:28365998). The released aldehyde is then substrate for a Knoevenagel condensation by the hydrolyase poxO followed by an oxidation at the 5-position of the pyrrolidone ring (PubMed:28365998). The presence of the olefin from the amino acid building block allows for migration of the substituted allyl group to occur (PubMed:28365998). This allylic transposition reaction takes place in a conjugate addition, semipinacol-like fashion to yield a succinimide intermediate (PubMed:28365998). Iterative two-electron oxidations of the C7 methyl of the succinimide intermediate to the carboxylic acid can be catalyzed by one of two remaining cytochrome P450 monooxygenasess poxC or poxD to yield oxaleimide A (PubMed:28365998). Subsequent oxidation yields the maleimide scaffold oxaleimide I (PubMed:28365998). Both oxaleimide A and oxaleimide I can undergo oxidative modifications in the decalin ring to yield the series of products oxaleimides B to H (PubMed:28365998).
  Evidence for the pathway: curator inference (PMID:28365998)
Member: Hybrid PKS-NRPS synthetase poxE, gene poxE, UniProt S7ZFK6, EC 2.3.1.-, 6.3.2.-
  Function: Hybrid PKS-NRPS synthetase; part of the gene cluster that mediates the biosynthesis of oxaleimides, cytotoxic compounds containing an unusual disubstituted succinimide moiety (PubMed:28365998). The first step of the pathway is provided by the HR-PKS poxF that serves in a new mode of collaborative biosynthesis with the PKS-NRPS poxE, by providing the olefin containing amino acid substrate via the synthesis of an ACP-bound dec-4-enoate (PubMed:28365998). The cytochrome P450 monooxygenase poxM-catalyzed oxidation at the alpha-position creates the enzyme-bound 2-hydroxydec-4-enoyl-ACP thioester, which may be prone to spontaneous hydrolysis to yield 2-hydroxydec-4-enoic acid due to increased electrophilicity of the carbonyl (PubMed:28365998). 2-hydroxydec-4-enoic acid can then be further oxidized by poxM to yield the alpha-ketoacid 2-oxodec-4-enoicacid, which is reductively aminated by the aminotransferase poxL to yield (S,E)-2-aminodec-4-enoic acid (PubMed:28365998). The Hybrid PKS-NRPS synthetase poxE then performs condensation between the octaketide product of its PKS modules and the amino group of (S,E)-2-aminodec-4-enoic acid which is activated and incorporated by the adenylation domain (PubMed:28365998). The resulting aminoacyl product can be cyclized by the Diels-Alderase PoxQ and reductively released by the reductive (R) domain of poxE to yield an aldehyde intermediate (Probable) (PubMed:28365998). The released aldehyde is then substrate for a Knoevenagel condensation by the hydrolyase poxO followed by an oxidation at the 5-position of the pyrrolidone ring (PubMed:28365998). The presence of the olefin from the amino acid building block allows for migration of the substituted allyl group to occur (PubMed:28365998). This allylic transposition reaction takes place in a conjugate addition, semipinacol-like fashion to yield a succinimide intermediate (PubMed:28365998). Iterative two-electron oxidations of the C7 methyl of the succinimide intermediate to the carboxylic acid can be catalyzed by one of two remaining cytochrome P450 monooxygenasess poxC or poxD to yield oxaleimide A (PubMed:28365998). Subsequent oxidation yields the maleimide scaffold oxaleimide I (PubMed:28365998). Both oxaleimide A and oxaleimide I can undergo oxidative modifications in the decalin ring to yield the series of products oxaleimides B to H (PubMed:28365998).
  Evidence for the pathway: experimental (PMID:28365998)
Member: Thioesterase poxG, gene poxG, UniProt S7ZEI0, EC 2.3.1.-
  Function: Thioesterase; part of the gene cluster that mediates the biosynthesis of oxaleimides, cytotoxic compounds containing an unusual disubstituted succinimide moiety (PubMed:28365998). The first step of the pathway is provided by the HR-PKS poxF that serves in a new mode of collaborative biosynthesis with the PKS-NRPS poxE, by providing the olefin containing amino acid substrate via the synthesis of an ACP-bound dec-4-enoate (PubMed:28365998). The cytochrome P450 monooxygenase poxM-catalyzed oxidation at the alpha-position creates the enzyme-bound 2-hydroxydec-4-enoyl-ACP thioester, which may be prone to spontaneous hydrolysis to yield 2-hydroxydec-4-enoic acid due to increased electrophilicity of the carbonyl (PubMed:28365998). 2-hydroxydec-4-enoic acid can then be further oxidized by poxM to yield the alpha-ketoacid 2-oxodec-4-enoicacid, which is reductively aminated by the aminotransferase poxL to yield (S,E)-2-aminodec-4-enoic acid (PubMed:28365998). The Hybrid PKS-NRPS synthetase poxE then performs condensation between the octaketide product of its PKS modules and the amino group of (S,E)-2-aminodec-4-enoic acid which is activated and incorporated by the adenylation domain (PubMed:28365998). The resulting aminoacyl product can be cyclized by the Diels-Alderase PoxQ and reductively released by the reductive (R) domain of poxE to yield an aldehyde intermediate (Probable) (PubMed:28365998). The released aldehyde is then substrate for a Knoevenagel condensation by the hydrolyase poxO followed by an oxidation at the 5-position of the pyrrolidone ring (PubMed:28365998). The presence of the olefin from the amino acid building block allows for migration of the substituted allyl group to occur (PubMed:28365998). This allylic transposition reaction takes place in a conjugate addition, semipinacol-like fashion to yield a succinimide intermediate (PubMed:28365998). Iterative two-electron oxidations of the C7 methyl of the succinimide intermediate to the carboxylic acid can be catalyzed by one of two remaining cytochrome P450 monooxygenasess poxC or poxD to yield oxaleimide A (PubMed:28365998). Subsequent oxidation yields the maleimide scaffold oxaleimide I (PubMed:28365998). Both oxaleimide A and oxaleimide I can undergo oxidative modifications in the decalin ring to yield the series of products oxaleimides B to H (PubMed:28365998).
  Evidence for the pathway: curator inference (PMID:28365998)
Member: Trans-enoyl reductase poxH, gene poxH, UniProt S7ZK59, EC 1.-.-.-
  Function: Trans-enoyl reductase; part of the gene cluster that mediates the biosynthesis of oxaleimides, cytotoxic compounds containing an unusual disubstituted succinimide moiety (PubMed:28365998). The first step of the pathway is provided by the HR-PKS poxF that serves in a new mode of collaborative biosynthesis with the PKS-NRPS poxE, by providing the olefin containing amino acid substrate via the synthesis of an ACP-bound dec-4-enoate (PubMed:28365998). The cytochrome P450 monooxygenase poxM-catalyzed oxidation at the alpha-position creates the enzyme-bound 2-hydroxydec-4-enoyl-ACP thioester, which may be prone to spontaneous hydrolysis to yield 2-hydroxydec-4-enoic acid due to increased electrophilicity of the carbonyl (PubMed:28365998). 2-hydroxydec-4-enoic acid can then be further oxidized by poxM to yield the alpha-ketoacid 2-oxodec-4-enoicacid, which is reductively aminated by the aminotransferase poxL to yield (S,E)-2-aminodec-4-enoic acid (PubMed:28365998). The Hybrid PKS-NRPS synthetase poxE then performs condensation between the octaketide product of its PKS modules and the amino group of (S,E)-2-aminodec-4-enoic acid which is activated and incorporated by the adenylation domain (PubMed:28365998). The resulting aminoacyl product can be cyclized by the Diels-Alderase PoxQ and reductively released by the reductive (R) domain of poxE to yield an aldehyde intermediate (Probable) (PubMed:28365998). The released aldehyde is then substrate for a Knoevenagel condensation by the hydrolyase poxO followed by an oxidation at the 5-position of the pyrrolidone ring (PubMed:28365998). The presence of the olefin from the amino acid building block allows for migration of the substituted allyl group to occur (PubMed:28365998). This allylic transposition reaction takes place in a conjugate addition, semipinacol-like fashion to yield a succinimide intermediate (PubMed:28365998). Iterative two-electron oxidations of the C7 methyl of the succinimide intermediate to the carboxylic acid can be catalyzed by one of two remaining cytochrome P450 monooxygenasess poxC or poxD to yield oxaleimide A (PubMed:28365998). Subsequent oxidation yields the maleimide scaffold oxaleimide I (PubMed:28365998). Both oxaleimide A and oxaleimide I can undergo oxidative modifications in the decalin ring to yield the series of products oxaleimides B to H (PubMed:28365998).
  Evidence for the pathway: curator inference (PMID:28365998)
Member: Oxidoreductase poxI, gene poxI, UniProt S8B3I4, EC 1.3.1.-
  Function: Oxidoreductase; part of the gene cluster that mediates the biosynthesis of oxaleimides, cytotoxic compounds containing an unusual disubstituted succinimide moiety (PubMed:28365998). The first step of the pathway is provided by the HR-PKS poxF that serves in a new mode of collaborative biosynthesis with the PKS-NRPS poxE, by providing the olefin containing amino acid substrate via the synthesis of an ACP-bound dec-4-enoate (PubMed:28365998). The cytochrome P450 monooxygenase poxM-catalyzed oxidation at the alpha-position creates the enzyme-bound 2-hydroxydec-4-enoyl-ACP thioester, which may be prone to spontaneous hydrolysis to yield 2-hydroxydec-4-enoic acid due to increased electrophilicity of the carbonyl (PubMed:28365998). 2-hydroxydec-4-enoic acid can then be further oxidized by poxM to yield the alpha-ketoacid 2-oxodec-4-enoicacid, which is reductively aminated by the aminotransferase poxL to yield (S,E)-2-aminodec-4-enoic acid (PubMed:28365998). The Hybrid PKS-NRPS synthetase poxE then performs condensation between the octaketide product of its PKS modules and the amino group of (S,E)-2-aminodec-4-enoic acid which is activated and incorporated by the adenylation domain (PubMed:28365998). The resulting aminoacyl product can be cyclized by the Diels-Alderase PoxQ and reductively released by the reductive (R) domain of poxE to yield an aldehyde intermediate (Probable) (PubMed:28365998). The released aldehyde is then substrate for a Knoevenagel condensation by the hydrolyase poxO followed by an oxidation at the 5-position of the pyrrolidone ring (PubMed:28365998). The presence of the olefin from the amino acid building block allows for migration of the substituted allyl group to occur (PubMed:28365998). This allylic transposition reaction takes place in a conjugate addition, semipinacol-like fashion to yield a succinimide intermediate (PubMed:28365998). Iterative two-electron oxidations of the C7 methyl of the succinimide intermediate to the carboxylic acid can be catalyzed by one of two remaining cytochrome P450 monooxygenasess poxC or poxD to yield oxaleimide A (PubMed:28365998). Subsequent oxidation yields the maleimide scaffold oxaleimide I (PubMed:28365998). Both oxaleimide A and oxaleimide I can undergo oxidative modifications in the decalin ring to yield the series of products oxaleimides B to H (PubMed:28365998).
  Evidence for the pathway: curator inference (PMID:28365998)
Member: WD40 repeat protein poxJ, gene poxJ, UniProt S8ASK6
  Function: WD40 repeat protein; part of the gene cluster that mediates the biosynthesis of oxaleimides, cytotoxic compounds containing an unusual disubstituted succinimide moiety (PubMed:28365998). The first step of the pathway is provided by the HR-PKS poxF that serves in a new mode of collaborative biosynthesis with the PKS-NRPS poxE, by providing the olefin containing amino acid substrate via the synthesis of an ACP-bound dec-4-enoate (PubMed:28365998). The cytochrome P450 monooxygenase poxM-catalyzed oxidation at the alpha-position creates the enzyme-bound 2-hydroxydec-4-enoyl-ACP thioester, which may be prone to spontaneous hydrolysis to yield 2-hydroxydec-4-enoic acid due to increased electrophilicity of the carbonyl (PubMed:28365998). 2-hydroxydec-4-enoic acid can then be further oxidized by poxM to yield the alpha-ketoacid 2-oxodec-4-enoicacid, which is reductively aminated by the aminotransferase poxL to yield (S,E)-2-aminodec-4-enoic acid (PubMed:28365998). The Hybrid PKS-NRPS synthetase poxE then performs condensation between the octaketide product of its PKS modules and the amino group of (S,E)-2-aminodec-4-enoic acid which is activated and incorporated by the adenylation domain (PubMed:28365998). The resulting aminoacyl product can be cyclized by the Diels-Alderase PoxQ and reductively released by the reductive (R) domain of poxE to yield an aldehyde intermediate (Probable) (PubMed:28365998). The released aldehyde is then substrate for a Knoevenagel condensation by the hydrolyase poxO followed by an oxidation at the 5-position of the pyrrolidone ring (PubMed:28365998). The presence of the olefin from the amino acid building block allows for migration of the substituted allyl group to occur (PubMed:28365998). This allylic transposition reaction takes place in a conjugate addition, semipinacol-like fashion to yield a succinimide intermediate (PubMed:28365998). Iterative two-electron oxidations of the C7 methyl of the succinimide intermediate to the carboxylic acid can be catalyzed by one of two remaining cytochrome P450 monooxygenasess poxC or poxD to yield oxaleimide A (PubMed:28365998). Subsequent oxidation yields the maleimide scaffold oxaleimide I (PubMed:28365998). Both oxaleimide A and oxaleimide I can undergo oxidative modifications in the decalin ring to yield the series of products oxaleimides B to H (PubMed:28365998).
  Evidence for the pathway: curator inference (PMID:28365998)
